TLE4: pathway-derived functional interactions
Reactome functional interaction network. Organism: Homo sapiens.

- TLE4 acts on [catalysis, shared input] RPS27A, UBA52, UBB, UBC.
- TLE4 is acted on by [expression control] ELK4, EP300, TRIM28.
- TLE4 is functionally linked, without direction, to [same complex, same reaction, shared input] TCF7L2.
- TLE4 is functionally linked, without direction, to [same complex, shared input] HDAC1, HDAC2, HDAC3, HDAC8, HES1, LEF1, TLE5, XIAP.
- TLE4 is functionally linked, without direction, to [same reaction] CTBP1.
- TLE4 is functionally linked, without direction, to [shared input] CTNNB1.